Compound: Desmopressin
KEGG compound C06944

## Properties
Formula: C46H64N14O12S2
Exact mass: 1068.4270
Mol weight: 1069.22

## Comment
Same as: D00291

## Cross-references
CAS: 16679-58-6
PubChem: 9159
ChEBI: 4450
J-GLOBAL: J10.349G
